Organism: Dechloromonas aromatica RCB
Source: RegPrecise 3
Regulator type: RNA regulatory element
Size: 1 genes in 1 operons
Method: comparative genomics reconstruction; positions are relative to the first gene's start codon

Regulated operons:
- thiC. Element: GCCCACTCGTTAGGG... at -151 (score 64.5). Genes: thiC (Daro_3921): Thiamin biosynthesis protein ThiC.

Regulon: TPP regulon
Biological process: Thiamine biosynthesis
Effector: Thiamine pyrophosphate
Regulator family: RF00059
Regulog: TPP - Various betaproteobacteria
